indole-3-acetate biosynthesis II

Organisms with evidence: Arabidopsis thaliana, Zea mays, Zea mays
Source: PlantCyc 17.0

Steps:
1. L-tryptophan + dioxygen + a reduced [NADPH-hemoprotein reductase] => N2-hydroxy-L-tryptophan + an oxidized [NADPH-hemoprotein reductase] + H2O + H+ (RXN-12061)
   enzyme: L-tryptophan N-monooxygenase [Arabidopsis thaliana], encoded by AT4G39950; located in chloroplast; evidence: PMID 15148388, 10681464, 10922360, 12464638. Note: CYP79B2 and CYP79B3 are involved in both glucosinolate biosynthesis and auxin biosynthesis. Single mutants have significantly reduced indolic glucosinolates, whereas double mutants have un-detectable indolic glucosinolates and decreased level of IAA. Recently, it was shown that double mutants were also devoid of camalexin, suggesting CYP79B2 and CYP79B3 are also involved in camalexin biosynthesis. Labeling experiments with indole-3-acetaldoxime confirmed that this intermediate is incorporated into camalexin. The induction of CYP79B2 but not CYP79B3 transcripts is closely correlated with camalexin biosynthesis, suggesting CYP79B2 plays an important role in camalexin biosynthesis.
   enzyme: L-tryptophan N-monooxygenase [Arabidopsis thaliana], encoded by AT2G22330; evidence: PMID 15148388, 12464638, 10681464. Note: CYP79B3 and CYP79B2 are involved in both glucosinolate biosynthesis and auxin biosynthesis. Single mutants have significantly reduced indolic glucosinolates, whereas double mutants have un-detectable indolic glucosinolates and reduced IAA. Recently, it was shown that double mutants were also devoid of camalexin, suggesting CYP79B2 and CYP79B3 are also involved in camalexin biosynthesis. Labeling experiments with indole-3-acetaldoxime confirmed that this intermediate is incorporated into camalexin. The induction of CYP79B2 but not CYP79B3 transcripts is closely correlated with camalexin biosynthesis, suggesting CYP79B2 plays an important role in camalexin biosynthesis.
2. N2-hydroxy-L-tryptophan + dioxygen + a reduced [NADPH-hemoprotein reductase] => N2,N2-dihydroxy-L-tryptophan + an oxidized [NADPH-hemoprotein reductase] + H2O (RXN-12062)
   enzyme: N-hydroxy-L-tryptophan monooxygenase [Arabidopsis thaliana], encoded by AT4G39950; located in chloroplast; evidence: PMID 15148388, 10681464, 10922360, 12464638. Note: CYP79B2 and CYP79B3 are involved in both glucosinolate biosynthesis and auxin biosynthesis. Single mutants have significantly reduced indolic glucosinolates, whereas double mutants have un-detectable indolic glucosinolates and decreased level of IAA. Recently, it was shown that double mutants were also devoid of camalexin, suggesting CYP79B2 and CYP79B3 are also involved in camalexin biosynthesis. Labeling experiments with indole-3-acetaldoxime confirmed that this intermediate is incorporated into camalexin. The induction of CYP79B2 but not CYP79B3 transcripts is closely correlated with camalexin biosynthesis, suggesting CYP79B2 plays an important role in camalexin biosynthesis.
   enzyme: N-hydroxy-L-tryptophan monooxygenase [Arabidopsis thaliana], encoded by AT2G22330; evidence: PMID 15148388, 12464638, 10681464. Note: CYP79B3 and CYP79B2 are involved in both glucosinolate biosynthesis and auxin biosynthesis. Single mutants have significantly reduced indolic glucosinolates, whereas double mutants have un-detectable indolic glucosinolates and reduced IAA. Recently, it was shown that double mutants were also devoid of camalexin, suggesting CYP79B2 and CYP79B3 are also involved in camalexin biosynthesis. Labeling experiments with indole-3-acetaldoxime confirmed that this intermediate is incorporated into camalexin. The induction of CYP79B2 but not CYP79B3 transcripts is closely correlated with camalexin biosynthesis, suggesting CYP79B2 plays an important role in camalexin biosynthesis.
3. H+ + N2,N2-dihydroxy-L-tryptophan => (E)-(indol-3-yl)acetaldehyde oxime + CO2 + H2O (RXN-12063; spontaneous)
   enzyme: N,N-dihydroxy-L-tryptophan decarboxylase [Arabidopsis thaliana], encoded by AT4G39950; located in chloroplast; evidence: PMID 15148388, 10681464, 10922360, 12464638. Note: CYP79B2 and CYP79B3 are involved in both glucosinolate biosynthesis and auxin biosynthesis. Single mutants have significantly reduced indolic glucosinolates, whereas double mutants have un-detectable indolic glucosinolates and decreased level of IAA. Recently, it was shown that double mutants were also devoid of camalexin, suggesting CYP79B2 and CYP79B3 are also involved in camalexin biosynthesis. Labeling experiments with indole-3-acetaldoxime confirmed that this intermediate is incorporated into camalexin. The induction of CYP79B2 but not CYP79B3 transcripts is closely correlated with camalexin biosynthesis, suggesting CYP79B2 plays an important role in camalexin biosynthesis.
   enzyme: N,N-dihydroxy-L-tryptophan decarboxylase [Arabidopsis thaliana], encoded by AT2G22330; evidence: PMID 15148388, 12464638, 10681464. Note: CYP79B3 and CYP79B2 are involved in both glucosinolate biosynthesis and auxin biosynthesis. Single mutants have significantly reduced indolic glucosinolates, whereas double mutants have un-detectable indolic glucosinolates and reduced IAA. Recently, it was shown that double mutants were also devoid of camalexin, suggesting CYP79B2 and CYP79B3 are also involved in camalexin biosynthesis. Labeling experiments with indole-3-acetaldoxime confirmed that this intermediate is incorporated into camalexin. The induction of CYP79B2 but not CYP79B3 transcripts is closely correlated with camalexin biosynthesis, suggesting CYP79B2 plays an important role in camalexin biosynthesis.
4. L-tryptophan + H+ => tryptamine + CO2 (EC 4.1.1.28, 4.1.1.105; AROMATIC-L-AMINO-ACID-DECARBOXYLASE-RXN)
   enzyme: tryptophan decarboxylase [Catharanthus roseus], encoded by G-9022; inhibited by p-chloromercuribenzoate, D-tryptophan (noncompetitive), tryptamine (competitive); evidence: PMID 12228625, 12242360. Note: tryptophan decarboxylase (TDC) of Catharanthus roseus has been purifed, and found to be a homodimer of a 55 kDa subunit. The average percentage of TDC in the cells was 0.0002%, but increased to 0.03% when indole alkaloid biosynthesis was induced. The Catharanthus roseus gene was cloned and overexpressed in Nicotiana tabacum, resulting in high tryptamine levels and resistance to Aleyrodinae (whitefly). When the gene was introduced to potato, a drastic alteration in the balance of key substrate and product pools involved in the shikimate and phenylpropanoid pathways was observed. Transgenic potato tubers expressing the gene accumulated tryptamine, and demonstrated a dramatic decrease in the levels of L-tryptophan, L-phenylalanine, and phenylalanine-derived phenolic compounds.
   enzyme: tryptophan decarboxylase [Ophiorrhiza pumila], encoded by tdc; evidence: PMID 12721380. Note: A cDNA clone was isolated from hairy root cultures of O. pumilla. The cDNA was recombinantly expressed in E.coli and functionally characterized. The cDNA encoded a protein sequence that shares identity with other plant tryptophan decarboxylase. The enzyme expression in hairy roots, stem and leaves correlated with increased production of tryptamine in these tissues. The regulation of STR and TDC genes appear to coordinated for the biosynthesis of captothecin.
   enzyme: tryptophan decarboxylase [Camptotheca acuminata], encoded by tdc1; evidence: PMID 9225462. Note: A cDNA clone was isolated from Camptotheca acuminata. The cDNA was recombinantly expressed in E.coli and functionally characterized. The gene product shared identity with trytophan decarboxylase and decarboxylated tryptophan selectively and was inactive against tyrosine and phenylalanine. It was expressed in stressed tissue and seedling development correlating with alkaloid accumulation. These observations indicated that tdc1 was developmentally regulated.
   enzyme: tryptophan decarboxylase [Camptotheca acuminata], encoded by tdc2; evidence: PMID 9225462. Note: A cDNA clone was isolated from Camptotheca acuminata. The cDNA was recombinantly expressed in E.coli and functionally characterized. The gene product shared identity with trytophan decarboxylase named tdc2 and decarboxylated L-tryptophan selectively and was inactive against tyrosine and phenylalanine. It was not expressed in stressed tissue and absent in seedling development correlating with alkaloid accumulation. These observations indicated that tdc2 was not developmentally regulated.
5. tryptamine + dioxygen + NADPH => N-hydroxyl-tryptamine + H2O + NADP+ (EC 1.14.13; RXN-1405)
   no enzyme is linked to this step in the database
6. N-hydroxyl-tryptamine + an oxidized electron carrier => (E)-(indol-3-yl)acetaldehyde oxime + a reduced two electron carrier (EC 1.5.99; RXN-1406)
   no enzyme is linked to this step in the database
7. (E)-(indol-3-yl)acetaldehyde oxime => (indol-3-yl)acetonitrile + H2O (EC 4.8.1.3; RXN-19838)
   no enzyme is linked to this step in the database
   follows step 3
8. (indol-3-yl)acetonitrile + H2O => (indol-3-yl)acetamide (EC 4.2.1.84; RXN-7567)
   enzyme: indole-3-acetonitrile nitrile hydratase [Arabidopsis thaliana], encoded by AT3G44310; evidence: PMID 19268331, 11060302, 11525507, 12430025, 18842274. Note: There are four isoforms of nitrilase in Arabidopsis thaliana. NIT1, NIT2, and NIT3 have similar enzymatic activities based on in vitro experiments [PMID 11525507, 12430025], whereas NIT4 has a different pattern of activity. NIT1 can convert indole-3-acetonitrile (IAN) to indole-3-acetic acid (IAA). NIT1 can also catalyze the formation of indole-3-acetamide (IAM) from IAN in vitro with a ratio of roughly 85% IAA: 15% IAM formation. In vitro assays of NIT1 indicates that IAN is not the preferred substrate of this enzyme. Rather, 3-phenylpropionitrile, most likely a glucosinolate turn-over product in Arabidopsis, is the preferred substrate. Thus the physiological role of NIT1 in IAA biosynthesis and its importance in other metabolic processes is not clear.
   enzyme: indole-3-acetonitrile nitrile hydratase [Arabidopsis thaliana], gene not recorded (protein indole-3-acetonitrile nitrile hydratase / indole-3-acetonitrile nitrilase); evidence: PMID 11060302, 11525507, 12430025, 18842274. Note: There are four isoforms of nitrilase in Arabidopsis thaliana. NIT1, NIT2, and NIT3 have similar enzymatic activities based on in vitro experiments [PMID 11525507, 12430025], whereas NIT4 has a different pattern of activity. NIT3 can convert indole-3-acetonitrile (IAN) to indole-3-acetic acid (IAA). NIT3 can also catalyze the formation of indole-3-acetamide (IAM) from IAN in vitro with a ratio of roughly 65% IAA: 35% IAM formation. In vitro assays of NIT3 indicates that IAN is not the preferred substrate of this enzyme. Rather, 3-phenylpropionitrile, most likely a glucosinolate turn-over product in Arabidopsis, is the preferred substrate. Thus the physiological role of NIT3 in IAA biosynthesis and its importance in other metabolic processes is not clear.
   enzyme: indole-3-acetonitrile nitrile hydratase [Arabidopsis thaliana], gene not recorded (protein indole-3-acetonitrile nitrile hydratase / indole-3-acetonitrile nitrilase); evidence: PMID 11060302, 11525507, 12430025, 18842274. Note: There are four isoforms of nitrilase in Arabidopsis thaliana. NIT1, NIT2, and NIT3 have similar enzymatic activities based on in vitro experiments [PMID 11525507, 12430025], whereas NIT4 has a different pattern of activity. NIT2 can convert indole-3-acetonitrile (IAN) to indole-3-acetic acid (IAA). NIT2 can also catalyze the formation of indole-3-acetamide (IAM) from IAN in vitro with a ratio of roughly 75% IAA: 25% IAM formation. In vitro assays of NIT2 indicates that IAN is not the preferred substrate of this enzyme. Rather, 3-phenylpropionitrile, most likely a glucosinolate turn-over product in Arabidopsis, is the preferred substrate. Thus the physiological role of NIT2 in IAA biosynthesis and its importance in other metabolic processes is not clear.
9. (indol-3-yl)acetamide + H2O => (indol-3-yl)acetate + ammonium (EC 3.5.1.4; RXNN-404)
   enzyme: indole-3-acetamide amidohydrolase [Arabidopsis thaliana], encoded by AT1G08980; evidence: PMID 16738862, 17555521, 15749753, 12430025, 12620340. Note: Indole-3-acetic acid (IAA) is a major form of the phytohormone auxin that is found throughout the plant kingdom. This enzyme can catalyze the formation of IAA from indole-3-acetamide (IAM), a metabolite shown to exist in Arabidopsis thaliana grown under sterile conditions, demonstrating that this compound is not coming from bacterial contamination. Unlike similar proteins found in other organisms which act as homodimers, AMI1 appears to exist as a monomer [PMID 12620340, 17555521]. Ser137 is required for AMI1 enzymatic activity. Purified recombinant AMI1 has its highest activity with indole-3-acetamide followed by L-asparagine, 1-naphthalene-acetamide, and nicotinamide.
10. (indol-3-yl)acetonitrile + 2 H2O => (indol-3-yl)acetate + ammonium (EC 3.5.5.1; RXN-1404)
   enzyme: indole-3-acetonitrile nitrilase [Arabidopsis thaliana], encoded by AT3G44310; evidence: PMID 19268331, 11060302, 11525507, 12430025, 18842274. Note: There are four isoforms of nitrilase in Arabidopsis thaliana. NIT1, NIT2, and NIT3 have similar enzymatic activities based on in vitro experiments [PMID 11525507, 12430025], whereas NIT4 has a different pattern of activity. NIT1 can convert indole-3-acetonitrile (IAN) to indole-3-acetic acid (IAA). NIT1 can also catalyze the formation of indole-3-acetamide (IAM) from IAN in vitro with a ratio of roughly 85% IAA: 15% IAM formation. In vitro assays of NIT1 indicates that IAN is not the preferred substrate of this enzyme. Rather, 3-phenylpropionitrile, most likely a glucosinolate turn-over product in Arabidopsis, is the preferred substrate. Thus the physiological role of NIT1 in IAA biosynthesis and its importance in other metabolic processes is not clear.
   enzyme: nitrilase [Zea mays], gene not recorded; evidence: PMID 18182427. Note: The heteromer with another nitrilase, NIT1, acquires a new activity, beta-cyanoalanine hydrolysis.
   enzyme: NIT1 [Zea mays], encoded by Zm00001d017352. Note: Little activity with indole-3-acetonitrile under conditions where NIT2 is active. The heterodimer with NIT2 acquires a new activity, beta-cyanoalanine hydrolysis.
   enzyme: indole-3-acetonitrile nitrilase [Arabidopsis thaliana], encoded by NIT4 (AT5G22300)
   enzyme: indole-3-acetonitrile nitrilase [Arabidopsis thaliana], gene not recorded (protein indole-3-acetonitrile nitrile hydratase / indole-3-acetonitrile nitrilase); evidence: PMID 11060302, 11525507, 12430025, 18842274. Note: There are four isoforms of nitrilase in Arabidopsis thaliana. NIT1, NIT2, and NIT3 have similar enzymatic activities based on in vitro experiments [PMID 11525507, 12430025], whereas NIT4 has a different pattern of activity. NIT3 can convert indole-3-acetonitrile (IAN) to indole-3-acetic acid (IAA). NIT3 can also catalyze the formation of indole-3-acetamide (IAM) from IAN in vitro with a ratio of roughly 65% IAA: 35% IAM formation. In vitro assays of NIT3 indicates that IAN is not the preferred substrate of this enzyme. Rather, 3-phenylpropionitrile, most likely a glucosinolate turn-over product in Arabidopsis, is the preferred substrate. Thus the physiological role of NIT3 in IAA biosynthesis and its importance in other metabolic processes is not clear.
   enzyme: indole-3-acetonitrile nitrilase [Arabidopsis thaliana], gene not recorded (protein indole-3-acetonitrile nitrile hydratase / indole-3-acetonitrile nitrilase); evidence: PMID 11060302, 11525507, 12430025, 18842274. Note: There are four isoforms of nitrilase in Arabidopsis thaliana. NIT1, NIT2, and NIT3 have similar enzymatic activities based on in vitro experiments [PMID 11525507, 12430025], whereas NIT4 has a different pattern of activity. NIT2 can convert indole-3-acetonitrile (IAN) to indole-3-acetic acid (IAA). NIT2 can also catalyze the formation of indole-3-acetamide (IAM) from IAN in vitro with a ratio of roughly 75% IAA: 25% IAM formation. In vitro assays of NIT2 indicates that IAN is not the preferred substrate of this enzyme. Rather, 3-phenylpropionitrile, most likely a glucosinolate turn-over product in Arabidopsis, is the preferred substrate. Thus the physiological role of NIT2 in IAA biosynthesis and its importance in other metabolic processes is not clear.
   enzyme: nitrilase [Zea mays], encoded by Zm00001d017352
   follows step 7
11. L-tryptophan + 2-oxoglutarate <=> (indol-3-yl)pyruvate + L-glutamate (EC 2.6.1.1, 2.6.1.27; TRYPTOPHAN-AMINOTRANSFERASE-RXN)
   enzyme: L-tryptophan:2-oxoglutarate aminotransferase [Arabidopsis thaliana], encoded by TAA1 (AT1G70560); evidence: PMID 18394996, 18394997. Note: The TAA1 protein is involved in the formation of indole-3-pyruvate, a precursor to indole-3-acetate (IAA), a biologically important auxin that acts as a phytohormone in many plant species [PMID 18394996, 18394997, 15749753]. In vitro assays reveal that this pyridoxal 5'-phosphate (PLP)-dependent aminotransferase can act on a number of different L-amino acids, including L-phenylalaine, L-tyrosine, L-leucine, L-alanine, L-methionine, and L-glutamine using either pyruvate or 2-oxoglutarate as a cosubstrate. However, enzymatic assays, in silico docking experiments, and mutant phenotypic analyses all suggest that L-tryptophan is the in vivo substrate for this enzyme [PMID 18394996, 18394997]. TAA1 has a Km of 0.29 mM and a Vmax of 12.9 μM/min when tested with L-tryptophan and pyruvate. It is unclear whether pyruvate or 2-oxoglutarate is the more biologically relevant cosubstrate for this enzyme. The gene encoding this protein was identified in screens for shade avoidance mutants and mutants with a weak ethylene insensitivity suggesting that the auxin synthesized through a TAA1-mediated pathway is particularly important for the responses to specific environmental and hormonal stimuli. In addition, normal developmental processes, such as embryogenesis, that require proper auxin levels, are disrupted when TAA1 and one or more of its closely related family members (i.e. TAR1 and TAR2) are knocked-out in Arabidopsis plants. This enzyme activity appears to be widely distributed in the plant kingdom, based on the ability of enzymatic extracts from 30 different species distributed among 16 families, to catalyze the formation of IPA in a transaminase reaction. Three species of algae also have this activity.
12. (indol-3-yl)pyruvate + NADPH + dioxygen + H+ => (indol-3-yl)acetate + CO2 + NADP+ + H2O (EC 1.14.13.168; RXNDQC-2)
   enzyme: tryptamine monooxygenase [Arabidopsis thaliana], encoded by YUC1 (AT4G32540)
   enzyme: tryptamine monooxygenase [Arabidopsis thaliana], encoded by YUC2 (AT4G13260); evidence: PMID 11209081, 22025724. Note: YUCCA is a flavin monooxygenase-like protein. Plants over-expressing YUCCA have a typical phenotype of indole-3-acetate (IAA) response, and have increased level of IAA, suggesting that YUCCA is involved in IAA biosynthesis. Toxic tryptophan analog feeding of activation-tagged YUCCA plants further indicated that YUCCA is involved in converting tryptophan to IAA. Previous work has found that the protein can convert tryptamine to N-hydroxyl tryptamine in vitro and suggested that this is the primary role of this protein. However, later research has shown that the main role of the enzyme is the monooxygenation of indole-3-pyruvate, forming indole-3-acetate directly. The YUC2 gene has been cloned and expressed in E. coli as a GST-fused protein. Purified GST-YUC2 actively converted IPA to IAA in an NADPH-dependent manner. Furthermore, tryptamine was not a substrate for the purified enzyme [PMID 22025724].

Genes (13): AT4G39950, AT2G22330, G-9022, tdc, tdc1, tdc2, AT3G44310, AT1G08980, Zm00001d017352, NIT4, TAA1, YUC1, YUC2

Identifier: PWY-581
Pathway class: Auxin Biosynthesis
Expected taxonomic range: Viridiplantae
References: PMID 11069706, 11209081, 18394996, 18394997, 15749753, 17555521

Summary:
The phytohormone family of auxins regulates many plant biological processes including cell division, elongation, differentiation, root initiation, tropic responses, flowering, fruit ripening, and senescence [PMID 15749753]. Indole-3-acetic acid (IAA) is the most abundant natural plant auxin. Several tryptophan-dependent pathways have been proposed for the biosynthesis of IAA in plants over the years. While it is now believed that the main pathway consists of only two steps (see indole-3-acetate biosynthesis I), this diagram describes the various other proposals and observations. In addition, acumulation of IAA in Arabidopsis mutants which have tryptophan synthesis blocked at different steps suggests that IAA can be synthesized by a tryptophan independent route. Indole-3-glycerol phosphate is the branching point of the tryptophan independent route [PMID 8234297, 11069706]. IAA can be conjugated to a number of amino acids and other functional groups (see superpathway of indole-3-acetate conjugate biosynthesis). In some cases, these conjugates can be cleaved to release free IAA as well (see indole-3-acetate activation I and indole-3-acetate activation II). Some bacterial plant pathogens, such as Agrobacteria, which carry IAA biosynthesis enzymes on the Ti-plasmid, also produce IAA in a different pathway. One such pathway includes the connversion of tryptophan to indoleacetamide (IAM) and then to IAA through the activity of an IAM hydrolase (see indole-3-acetate biosynthesis III (bacteria) and indole-3-acetate biosynthesis IV (bacteria)). Although the full bacterial pathway is not present in plants, IAM and IAM hydrolase activity have been detected in Arabidopsis thaliana and a number of other plant species, including rice, wheat, and pea (see references in [PMID 17555521].
